Candidate Homo sapiens genes, from OCR of the figure and alias matching: CCND2, KCNA3, IL2RB, RUNX3, LY9, ITGB7, SH3PXD2A, GIPR, NLRC3, LBH, ZAP70, GATA3, MORC4, PDGFB, FMNL3, CD9, CD247, TIGIT, LCK, SEMA4C, PZP

Caption: Blue circles (and links) denote tsTFs; red circles denote tsFXNGs; the color of a gene indicates its level of expression, with green denoting upregulation and red denoting downregulation. This tightly connected cluster of genes comprises the blood-specific TFs GATA3 and RUNX3 (circled in blue) and 11 genes with immune related function (circled in red). GATA3 has been previously linked to RUNX3 [] and implicated as a master regulator of the immune system [], required for the maintenance of T cells; consistent with this, the set of genes linked to GATA3 to is significantly enriched for the T cell receptor signaling pathway and the T cell receptor complex (Fisher’s exact test with Bonferroni correction p = .0001 and .01, respectively) with 8 of the top 10 most enriched functions for these genes relating to the immune system.
Paper: Sharing and Specificity of Co-expression Networks across 35 Human Tissues. Emma Pierson, et al. PLoS Comput Biol. 2015 May;11(5):e1004220. PMC4430528, Fig 5
Pathway figure: Sharing and Specificity of Co-expression Networks across 35 Human Tissues
